Organism: Prochlorococcus marinus (strain MIT 9515)

Member: Glycerol-3-phosphate acyltransferase, gene plsY (P9515_14881), UniProt A2BY34, EC 2.3.1.275
  an acyl phosphate + sn-glycerol 3-phosphate = a 1-acyl-sn-glycero-3-phosphate + phosphate [RHEA:34075]
  Location: Cell inner membrane; Multi-pass membrane protein
  Function: Catalyzes the transfer of an acyl group from acyl-phosphate (acyl-PO(4)) to glycerol-3-phosphate (G3P) to form lysophosphatidic acid (LPA). This enzyme utilizes acyl-phosphate as fatty acyl donor, but not acyl-CoA or acyl-ACP.
  Evidence for the pathway: by sequence model

Pathway: phospholipid metabolism (lipid metabolism) in Prochlorococcus marinus (strain MIT 9515).
